CLG1 (SGD:S000003183)
GO-CAM causal activity model. Organism: Saccharomyces cerevisiae S288C.

Annotated activities:
- CLG1 has cyclin-dependent protein serine/threonine kinase regulator activity; input PHO85 [direct assay: PMID 9032248]
- CLG1 has cyclin-dependent protein serine/threonine kinase regulator activity [sequence alignment: PMID 8212900]
- CLG1 acts in positive regulation of macroautophagy [mutant phenotype: PMID 20417603]
Other statements:
- CLG1 (part of cyclin-dependent protein kinase holoenzyme complex) [physical interaction: PMID 9032248]